Lipopolysaccharide biosynthesis; rn01100 Metabolic pathways in Acinetobacter baumannii ATCC 19606 = CIP 70.34 = JCM 6841
Subsystem of Curated model of A. baumannii ATCC 19606 (BioModels MODEL2406250008), a genome-scale metabolic model of Acinetobacter baumannii ATCC 19606 = CIP 70.34 = JCM 6841. It holds 11 reactions and 11 genes.

- Phosphoenolpyruvate + D-Arabinose 5-phosphate + H2O → 3-Deoxy-D-manno-octulosonate 8-phosphate + Orthophosphate in the cytoplasm. phosphoenolpyruvate:D-arabinose-5-phosphate C-(1-carboxyvinyl)transferase (phosphate-hydrolysing, 2-carboxy-2-oxoethyl-forming) (EC 2.5.1.55), encoded by PROKKA_02735.
- 3-Deoxy-D-manno-octulosonate 8-phosphate + H2O → 3-Deoxy-D-manno-octulosonate + Orthophosphate in the cytoplasm. 3-Deoxy-D-manno-octulosonate-8-phosphate 8-phosphohydrolase (EC 3.1.3.45), encoded by PROKKA_03557.
- 3-Deoxy-D-manno-octulosonate + CTP → Diphosphate + CMP-3-deoxy-D-manno-octulosonate in the cytoplasm. CTP:3-deoxy-D-manno-octulosonate cytidylyltransferase (EC 2.7.7.38), encoded by PROKKA_03100.
- 2,3,2'3'-Tetrakis(3-hydroxytetradecanoyl)-D-glucosaminyl-1,6-beta-D-glucosamine 1,4'-bisphosphate + CMP-3-deoxy-D-manno-octulosonate → 3-Deoxy-D-manno-octulosonyl-lipid IV(A) + CMP in the cytoplasm. CMP-3-deoxy-D-manno-oct-2-ulosonate:lipid IVA 3-deoxy-D-manno-oct-2-ulosonate transferase (EC 2.4.99.12), encoded by PROKKA_01212.
- 3-Deoxy-D-manno-octulosonyl-lipid IV(A) + CMP-3-deoxy-D-manno-octulosonate → Di[3-deoxy-D-manno-octulosonyl]-lipid IV(A) + CMP in the cytoplasm. CMP-3-deoxy-D-manno-oct-2-ulosonate:(KDO)-lipid IVA 3-deoxy-D-manno-oct-2-ulosonate transferase (EC 2.4.99.13), encoded by PROKKA_01212.
- Acyl-carrier protein + Lauroyl-KDO2-lipid IV(A) ⇌ Dodecanoyl-[acyl-carrier protein] + Di[3-deoxy-D-manno-octulosonyl]-lipid IV(A) in the cytoplasm. Lauroyl-KDO2-lipid IV(A) + Acyl-carrier protein REVERSIBLE_RXN_SIGN Dodecanoyl-[acyl-carrier protein] + Di[3-deoxy-D-manno-octulosonyl]-lipid IV(A) Lauroyl-KDO2-lipid IV(A) + Acyl-carrier protein (EC 2.3.1.-), encoded by PROKKA_03584.
- UDP-2,3-bis(3-hydroxytetradecanoyl)glucosamine + H2O → UMP + Lipid X in the cytoplasm. UDP-2,3-bis[(3R)-3-hydroxymyristoyl]-alpha-D-glucosamine 2,3-bis[(3R)-3-hydroxymyristoyl]-beta-D-glucosaminyl 1-phosphate phosphohydrolase (EC 3.6.1.54), encoded by PROKKA_02534.
- Lipid X + UDP-2,3-bis(3-hydroxytetradecanoyl)glucosamine → UDP + Lipid A disaccharide in the cytoplasm. UDP-2,3-bis(3-hydroxytetradecanoyl)glucosamine:2,3-bis-(3-hydroxytetradecanoyl)-alpha-D-glucosaminyl-1-phosphate 2,3-bis(3-hydroxytetradecanoyl)-glucosaminyltransferase (EC 2.4.1.182), encoded by PROKKA_03008.
- Lipid A disaccharide + ATP → ADP + 2,3,2'3'-Tetrakis(3-hydroxytetradecanoyl)-D-glucosaminyl-1,6-beta-D-glucosamine 1,4'-bisphosphate in the cytoplasm. ATP:2,3,2',3'-tetrakis(3-hydroxytetradecanoyl)-D-glucosaminyl-beta-D-1,6-glucosaminyl-alpha-phosphate 4-O'-phosphotransferase (EC 2.7.1.130), encoded by PROKKA_03101.
- UDP-3-O-(3-hydroxytetradecanoyl)-N-acetylglucosamine + H2O → UDP-3-O-(3-hydroxytetradecanoyl)-D-glucosamine + Acetate in the cytoplasm. UDP-3-O-[(3R)-3-hydroxymyristoyl]-N-acetylglucosamine amidohydrolase (EC 3.5.1.108), encoded by PROKKA_01230.
- Tetradecanoyl-[acp] + Lauroyl-KDO2-lipid IV(A) → Di[3-deoxy-D-manno-octulosonyl]-lipid A + Acyl-carrier protein in the cytoplasm. lipid A biosynthesis (KDO)2-(lauroyl)-lipid iva acyltransferase (EC 2.3.1.-), encoded by PROKKA_01994 or PROKKA_00696.